pathway: Glutathione metabolism

ModelSEED model template for mycobacteria. Each reaction is followed by the functional roles that bring it into a model.

NADP + 2 GSH <=> NADPH + H+ + Oxidized glutathione (rxn00086; conditional)
  requires: Glutathione reductase (EC 1.8.1.7)
CoA + Oxidized glutathione <=> GSH + CoA-glutathione (rxn00824; conditional)
O2 + 2 GSH => H2O2 + Oxidized glutathione (rxn00090; conditional)
Oxidized glutathione + Protein dithiol <=> 2 GSH + Protein disulfide (rxn06527; conditional)
  requires: protein-disulfide reductase (glutathione) (EC 1.8.4.2)
NADP + Isocitrate <=> NADPH + CO2 + 2-Oxoglutarate (rxn00198; conditional)
  requires: isocitrate dehydrogenase (NADP+) (EC 1.1.1.42)
NADP + D-threo-Isocitric acid => NADPH + CO2 + 2-Oxoglutarate (rxn15022; gapfilling)
NADP + D-erythro-Isocitric acid => NADPH + CO2 + 2-Oxoglutarate (rxn15023; gapfilling)
H2O2 + 2 GSH => 2 H2O + Oxidized glutathione (rxn00205; conditional)
  requires: Glutathione peroxidase (EC 1.11.1.9) OR glutathione peroxidase (EC 1.11.1.9)
2 GSH + Cystine <=> Oxidized glutathione + 2 Cysteine (rxn00822; conditional)
H2O + GSH <=> L-Glutamate + Cys-Gly (rxn00350; conditional)
  requires: Gamma-glutamyltranspeptidase (EC 2.3.2.2)
ATP + L-Glutamate + L-Cysteine => ADP + Phosphate + H+ + gamma-Glutamylcysteine (rxn00646; conditional)
  requires: Glutamate--cysteine ligase (EC 6.3.2.2) OR Glutathione biosynthesis bifunctional protein gshF (EC 6.3.2.2)(EC 6.3.2.3)
ATP + Glycine + gamma-Glutamylcysteine => ADP + Phosphate + GSH + H+ (rxn00351; conditional)
  requires: Glutathione biosynthesis bifunctional protein gshF (EC 6.3.2.2)(EC 6.3.2.3) OR Predicted alternative glutathione synthetase (EC 6.3.2.3) OR Glutathione synthetase (EC 6.3.2.3)
2 GSH + H2S2O3 <=> H+ + Sulfite + Oxidized glutathione + H2S (rxn06060; conditional)
Acetyl-CoA + R-S-Alanine <=> CoA + H+ + Mercapturic acid (rxn06626; conditional)
ATP + GSH + Spermine <=> ADP + Phosphate + H+ + Glutathionylspermine (rxn12042; conditional)
ATP + GSH + Glutathionylspermine <=> ADP + Phosphate + H+ + Bis(glutathionyl)spermine (rxn12043; conditional)
NADP + Bis(glutathionyl)spermine <=> NADPH + H+ + Bis(glutathionyl)spermine disulfide (rxn12046; conditional)
S-Adenosylmethioninamine + Cadaverine <=> H+ + 5-Methylthioadenosine + Aminopropylcadaverine (rxn12049; conditional)
ATP + GSH + Aminopropylcadaverine <=> ADP + Phosphate + H+ + Glutathionylaminopropylcadaverine (rxn12044; conditional)
ATP + GSH + Glutathionylaminopropylcadaverine <=> ADP + Phosphate + H+ + Homotrypanothione (rxn12045; conditional)
H2O + Homotrypanothione <=> GSH + Glutathionylaminopropylcadaverine (rxn12041; conditional)
2 H2O + ATP + 5-Oxoproline => ADP + Phosphate + L-Glutamate + H+ (rxn00186; conditional)
  requires: 5-oxoprolinase (EC 3.5.2.9)
H2O + Cys-Gly <=> Glycine + L-Cysteine (rxn00650; conditional)
  requires: Methionine aminopeptidase (EC 3.4.11.18) OR Cytosol aminopeptidase PepA (EC 3.4.11.1) OR Aminopeptidase YpdF (MP-, MA-, MS-, AP-, NP- specific) OR Membrane alanine aminopeptidase N (EC 3.4.11.2) OR Aminoacyl-histidine dipeptidase (Peptidase D) (EC 3.4.13.3) OR Isoaspartyl aminopeptidase (EC 3.4.19.5) OR Peptidase B (EC 3.4.11.23) OR Asp-X dipeptidase OR PepB aminopeptidase (EC 3.4.11.23)
ATP + GSH + Spermidine => ADP + Phosphate + H+ + Glutathionylspermidine (rxn01403; conditional)
  requires: Glutathionylspermidine synthase (EC 6.3.1.8) / Glutathionylspermidine amidohydrolase (EC 3.5.1.78) OR Glutathionylspermidine synthase (EC 6.3.1.8)
H2O + Glutathionylspermidine <=> GSH + Spermidine (rxn01404; conditional)
  requires: Glutathionylspermidine synthase (EC 6.3.1.8) / Glutathionylspermidine amidohydrolase (EC 3.5.1.78) OR Glutathionylspermidine amidohydrolase (EC 3.5.1.78)
NADP + 2 gamma-Glutamylcysteine <=> NADPH + H+ + Bis-gamma-glutamylcystine (rxn01980; conditional)
gamma-Glutamylcysteine => L-Cysteine + 5-Oxoproline (rxn01981; conditional)
  requires: Gamma-glutamyl cyclotransferase (EC 2.3.2.4)
NADP + TSH <=> NADPH + H+ + TSST (rxn02705; conditional)
H2O + TSST + 2'-Deoxyribonucleoside diphosphate <=> TSH + Ribonucleoside diphosphate (rxn12054; conditional)
H2O + TSH <=> GSH + Glutathionylspermidine (rxn12040; conditional)
ATP + GSH + Glutathionylspermidine <=> ADP + Phosphate + H+ + TSH (rxn02706; conditional)
Dehydroascorbate + TSH <=> L-Ascorbate + H+ + TSST (rxn12048; gapfilling)
GSH + L-Amino acid <=> Cys-Gly + (5-L-Glutamyl)-L-amino acid (rxn05952; conditional)
(5-L-Glutamyl)-L-amino acid <=> 5-Oxoproline + L-Amino acid (rxn06472; conditional)
NADP + Homotrypanothione <=> NADPH + H+ + Homotrypanothione disulfide (rxn12047; conditional)
TSH + ROOH <=> H2O + TSST + ROH (rxn12052; conditional)
  requires: peroxiredoxin (EC 1.11.1.15)